Pathway: biotin biosynthesis
Organism: Neisseria meningitidis serogroup A / serotype 4A (strain DSM 15465 / Z2491)

Class: Cofactor biosynthesis

Member: Putative 8-amino-7-oxononanoate synthase, gene bioF (NMA2013), UniProt A1ITK1, EC 2.3.1.47
  6-carboxyhexanoyl-[ACP] + L-alanine + H(+) = (8S)-8-amino-7-oxononanoate + holo-[ACP] + CO2 [RHEA:42288]
  Cofactors: pyridoxal 5'-phosphate
Member: Pimeloyl-[acyl-carrier protein] methyl ester esterase, gene bioH (NMA2216), UniProt Q9JSN0, EC 3.1.1.85
  6-carboxyhexanoyl-[ACP] methyl ester + H2O = 6-carboxyhexanoyl-[ACP] + methanol + H(+) [RHEA:42700]
  Location: Cytoplasm
  Function: The physiological role of BioH is to remove the methyl group introduced by BioC when the pimeloyl moiety is complete. It allows to synthesize pimeloyl-ACP via the fatty acid synthetic pathway through the hydrolysis of the ester bonds of pimeloyl-ACP esters.
  Evidence for the pathway: by sequence model

Sub-pathway: biotin from 7,8-diaminononanoate
Step 1 of 2: ATP-dependent dethiobiotin synthetase BioD, gene bioD (NMA0943), UniProt Q9JV95, EC 6.3.3.3
  (7R,8S)-7,8-diammoniononanoate + CO2 + ATP = (4R,5S)-dethiobiotin + ADP + phosphate + 3 H(+) [RHEA:15805]
  Cofactors: Mg(2+)
  Location: Cytoplasm
  Function: Catalyzes a mechanistically unusual reaction, the ATP-dependent insertion of CO2 between the N7 and N8 nitrogen atoms of 7,8-diaminopelargonic acid (DAPA, also called 7,8-diammoniononanoate) to form a ureido ring.
  Evidence for the pathway: by sequence model
Step 2 of 2: Biotin synthase, gene bioB (NMA1358), UniProt A1IRY3, EC 2.8.1.6
  (4R,5S)-dethiobiotin + (sulfur carrier)-SH + 2 reduced [2Fe-2S]-[ferredoxin] + 2 S-adenosyl-L-methionine = (sulfur carrier)-H + biotin + 2 5'-deoxyadenosine + 2 L-methionine + 2 oxidized [2Fe-2S]-[ferredoxin] [RHEA:22060]
  Cofactors: [4Fe-4S] cluster, [2Fe-2S] cluster
  Evidence for the pathway: by sequence model
